Reaction: benzoyl phosphate phosphohydrolase
KEGG reaction R01421

[Equation]
Benzoyl phosphate + H2O <=> Benzoate + Orthophosphate

[Compounds]
* H2O (C00001, H2O)
* Orthophosphate (C00009, H3PO4)
* Benzoate (C00180, C7H6O2)
* Benzoyl phosphate (C06206, C7H7O5P)

[Substrate-product pairs]
* Benzoate / Benzoyl phosphate (RC00043)

[Pathways]
* Aminobenzoate degradation (map00627)
* Microbial metabolism in diverse environments (map01120)

[Enzymes]
* acylphosphatase (EC 3.6.1.7)

[Orthologs]
* acylphosphatase (acyP, K01512): human ACYP1, ACYP2; Arabidopsis AT5G03370; E. coli yccX
